Pathway figure: Inhibitory effect of WKYMVm on osteoclast formation and bone resorption activity
Paper: The protective effect of WKYMVm peptide on inflammatory osteolysis through regulating NF‐κB and CD9/gp130/STAT3 signalling pathway. Junxian Hu, et al. J Cell Mol Med. 2020 Jan;24(2):1893-1905. PMC6991638, F7
Text mining of the figure suggests these Homo sapiens genes: CD9, STAT3, FPR2
Text mining of the figure suggests these Mus musculus genes: Cd9, Stat3, Fpr2

Caption: Schematic diagram of the inhibitory effect of WKYMVm on osteoclast formation and bone resorption activity
